AMP biosynthesis via salvage pathway in Mycolicibacterium paratuberculosis (strain ATCC BAA-968 / K-10) (Mycobacterium paratuberculosis)

Class: Purine metabolism

Sub-pathway: AMP from ADP
Step 1 of 1: Adenylate kinase, gene adk (MAP_4199), UniProt Q73S77, EC 2.7.4.3
  AMP + ATP = 2 ADP [RHEA:12973]
  Location: Cytoplasm
  Function: Catalyzes the reversible transfer of the terminal phosphate group between ATP and AMP. Plays an important role in cellular energy homeostasis and in adenine nucleotide metabolism.
  Evidence for the pathway: by sequence model

Sub-pathway: AMP from adenine
Step 1 of 1: Adenine phosphoribosyltransferase, gene apt (MAP_1046), UniProt Q741P3, EC 2.4.2.7
  AMP + diphosphate = 5-phospho-alpha-D-ribose 1-diphosphate + adenine [RHEA:16609]
  Location: Cytoplasm
  Function: Catalyzes a salvage reaction resulting in the formation of AMP, that is energically less costly than de novo synthesis.
  Evidence for the pathway: by sequence model
